rnf14 (ZFIN:ZDB-GENE-040625-65)
Organism: Danio rerio
Type: Gene Ontology causal activity model

Annotated activities:
- rnf14 acts causally upstream of or within regulation of canonical Wnt signaling pathway [PMID 23449499]